ambra1a (ZFIN:ZDB-GENE-111104-2)
Organism: Danio rerio
Type: Gene Ontology causal activity model

Annotated activities:
- ambra1a acts causally upstream of or within skeletal muscle fiber development [genetic interaction: PMID 24922546]
- ambra1a acts causally upstream of or within locomotory behavior [mutant phenotype: PMID 24922546]
- ambra1a acts causally upstream of or within chordate embryonic development [mutant phenotype: PMID 23348054]